Pathway figure: Immune regulators in anti-malaria immunity
Paper: Accelerator or Brake: Immune Regulators in Malaria. Chunmei Cai, et al. Front Cell Infect Microbiol. 2020;10:610121. PMC7758250, F2
Text mining of the figure suggests these Homo sapiens genes: TLR3, TLR7, TLR9, CD40, BTLA, MYD88, SOCS1, ICAM1, FOSL1, MAVS, BTNL2, TRAF6, LAG3, TRAF3, CD28, CTLA4, TBK1, RTP4, IRF3, IRF7, TIGIT, ELK1

Caption: Immune regulators in anti-malaria immunity. Anti-malaria immunity is tightly regulated by cytosolic and cell surface molecules at multiple levels. Negative regulators within cytosol. As a negative molecule binds to MyD88, SOCS-1 can not only suppress the NF-κB and MAPKs signaling, but also inhibits MyD88-mediated IFN-I signaling. MARCH1 can reduce IFN-I through increasing expression of SOCS-1. Besides, its target proteins, MAVS, STING, and TBK1, possibly are degraded through ubiquitination. FOSL1 inhibits the K63 ubiquitination of TRAF3 and TRIF and disrupts TBK1/TRAF3/TRIF complexes formation, which results in reduced phosphorylation of IRF3 and suppresses IFN-I production. RTP4 inhibits the expression of TBK1 and IRF3 and/or activation by binding with TBK1 to reduce IFN-I production. Negative regulators on the cell membrane. Binding of ICAM1 and PfEMP leads to static adhesion of parasite and evades immune clearance. LAG3 inhibits T cell responses and antibody secreting B cell responses. CTLA-4 expressed on activated T cells could suppress the CD4+ Th and humoral immune responses. TIM3 can inhibit T lymphocytes, NK cells, and macrophages responses. TIGIT proteins mainly suppress the function of T cell and NK cell. The activation of PD-1 pathway dramatically inhibits TCR-mediated proliferation and function of T cells. Positive regulators on the cell membrane. CD40 could compete with STING to bind TRAF2/3 and/or TRAF6 to reduce STING ubiquitination, which leads to increased expression of IFN-I. CD28 can enhance CD4+ T cell responses, but the CD28-B7 signals can also be inhibited by BTNL2. OX40 enhances Plasmodium specific CD4 T cell activity. B220 expressed on the surface of B and T cells can help promoting the maturation of both T and B cell.
